RHEA:50912: teichoic acid ribitol-phosphate primase

Enzyme classification: EC 2.7.8.46, teichoic acid ribitol-phosphate primase
Equation: 4-O-[(2R)-glycerylphospho]-N-acetyl-beta-D-mannosaminyl-(1->4)-N-acetyl-alpha-D-glucosaminyl di-trans,octa-cis-undecaprenyl diphosphate + CDP-L-ribitol = 4-O-[1-D-ribitylphospho-(2R)-1-glycerylphospho]-N-acetyl-beta-D-mannosaminyl-(1->4)-N-acetyl-alpha-D-glucosaminyl di-trans,octa-cis-undecaprenyl diphosphate + CMP + H(+)
Left side:
- 4-O-[(2R)-glycerylphospho]-N-acetyl-beta-D-mannosaminyl-(1->4)-N-acetyl-alpha-D-glucosaminyl di-trans,octa-cis-undecaprenyl diphosphate [4-O-[(2R)-1-glycerylphosphonato]-N-acetyl-β-D-mannosaminyl-(1→4)-N-acetyl-α-D-glucosaminyl undecaprenyl diphosphate(3−)]: CHEBI:132211; formula C74H122N2O22P3, charge -3; SMILES CC(=O)N[C@H]1[C@@H](OP(=O)([O-])OP(=O)([O-])OC/C=C(/C)CC/C=C(/C)CC/C=C(/C)CC/C=C(/C)CC/C=C(/C)CC/C=C(/C)CC/C=C(/C)CC/C=C(/C)CC/C=C(\C)CC/C=C(\C)CCC=C(C)C)O[C@H](CO)[C@@H](O[C@@H]2O[C@H](CO)[C@@H](OP(=O)([O-])OC[C@H](O)CO)[C@H](O)[C@H]2NC(C)=O)[C@@H]1O
- CDP-L-ribitol [CDP-ribitol(2−)]: CHEBI:57608; formula C14H23N3O15P2, charge -2; SMILES Nc1ccn([C@@H]2O[C@H](COP(=O)([O-])OP(=O)([O-])OC[C@@H](O)[C@@H](O)[C@@H](O)CO)[C@@H](O)[C@H]2O)c(=O)n1
Right side:
- 4-O-[1-D-ribitylphospho-(2R)-1-glycerylphospho]-N-acetyl-beta-D-mannosaminyl-(1->4)-N-acetyl-alpha-D-glucosaminyl di-trans,octa-cis-undecaprenyl diphosphate [4-O-[1-D-ribitylphosphonato-(2R)-1-glycerylphosphonato]-N-acetyl-β-D-mannosaminyl-(1→4)-N-acetyl-α-D-glucosaminyl ditrans,octacis-undecaprenyl diphosphate(4−)]: CHEBI:133892; formula C79H132N2O29P4, charge -4; SMILES CC(=O)N[C@H]1[C@@H](OP(=O)([O-])OP(=O)([O-])OC/C=C(/C)CC/C=C(/C)CC/C=C(/C)CC/C=C(/C)CC/C=C(/C)CC/C=C(/C)CC/C=C(/C)CC/C=C(/C)CC/C=C(\C)CC/C=C(\C)CCC=C(C)C)O[C@H](CO)[C@@H](O[C@@H]2O[C@H](CO)[C@@H](OP(=O)([O-])OC[C@H](O)COP(=O)([O-])OC[C@@H](O)[C@@H](O)[C@@H](O)CO)[C@H](O)[C@H]2NC(C)=O)[C@@H]1O
- CMP [cytidine 5'-monophosphate(2−)]: CHEBI:60377; formula C9H12N3O8P, charge -2; SMILES Nc1ccn([C@@H]2O[C@H](COP(=O)([O-])[O-])[C@@H](O)[C@H]2O)c(=O)n1
- H(+) [hydron]: CHEBI:15378; formula H, charge 1; SMILES [H+]
Reaction SMILES (left to right): CC(=O)N[C@H]1[C@@H](OP(=O)([O-])OP(=O)([O-])OC/C=C(/C)CC/C=C(/C)CC/C=C(/C)CC/C=C(/C)CC/C=C(/C)CC/C=C(/C)CC/C=C(/C)CC/C=C(/C)CC/C=C(\C)CC/C=C(\C)CCC=C(C)C)O[C@H](CO)[C@@H](O[C@@H]2O[C@H](CO)[C@@H](OP(=O)([O-])OC[C@H](O)CO)[C@H](O)[C@H]2NC(C)=O)[C@@H]1O.NC1=NC(=O)N([C@@H]2O[C@H](COP(=O)([O-])OP(=O)([O-])OC[C@@H](O)[C@@H](O)[C@@H](O)CO)[C@@H](O)[C@H]2O)C=C1>>CC(=O)N[C@H]1[C@@H](OP(=O)([O-])OP(=O)([O-])OC/C=C(/C)CC/C=C(/C)CC/C=C(/C)CC/C=C(/C)CC/C=C(/C)CC/C=C(/C)CC/C=C(/C)CC/C=C(/C)CC/C=C(\C)CC/C=C(\C)CCC=C(C)C)O[C@H](CO)[C@@H](O[C@@H]2O[C@H](CO)[C@@H](OP(=O)([O-])OC[C@H](O)COP(=O)([O-])OC[C@@H](O)[C@@H](O)[C@@H](O)CO)[C@H](O)[C@H]2NC(C)=O)[C@@H]1O.NC1=NC(=O)N([C@@H]2O[C@H](COP(=O)([O-])[O-])[C@@H](O)[C@H]2O)C=C1.[H+]
Status: approved, chemically balanced.
Cross-references: MetaCyc RXN-18015; KEGG R11613

Enzymes curated in Swiss-Prot (1 proteins, 1 organisms):
- Bacillus spizizenii (strain ATCC 23059 / NRRL B-14472 / W23) (Bacillus subtilis subsp. spizizenii): tarK, Teichoic acid ribitol-phosphate primase (Q8RKJ1; experimental; PMID:21035733)

Literature: PMID:24024634, PMID:21035733, PMID:11882717
